Target: NUDT21
Organism: Homo sapiens
Identifier: O43809
Protein name: Cleavage and polyadenylation specificity factor subunit 5

Regulation collected from pathway and interaction resources:
IKBKE (Inhibitor of nuclear factor kappa-B kinase subunit epsilon) acts on NUDT21 [PhosphoPoint, SPIKE; PMID 14743216, 17145710]
MAP3K7 (Mitogen-activated protein kinase kinase kinase 7) acts on NUDT21 [PhosphoPoint, SPIKE; PMID 14743216, 17145710]
CLP1 (Polyribonucleotide 5'-hydroxyl-kinase Clp1) activates NUDT21 [HPRD, Wang; PMID 11060040]
Signalling regulators without a cited paper, each activates NUDT21: PCF11 [Wang]
E2F4 (Transcription factor E2F4) regulates transcription of NUDT21 [HTRIdb; PMID 17531812]
ESR1 (Estrogen receptor) regulates transcription of NUDT21 [HTRIdb; PMID 18414489]
Binding partners, no direction known: ATXN1 [HPRD, IntAct, Lit-BM-17, SPIKE; PMID 16713569, 32814053]; CEP126 [HPRD, Lit-BM-17, SPIKE; PMID 16169070, 21900206]; CPSF6 [DIP, HINT, HPRD, HuRI, IntAct, SPIKE; PMID 21295486, 15169763, 17172643, 22960638, 33961781, 35177536, 35271311, 16189514, 32296183, 16713569]; EXOSC6 [HPRD, SPIKE; PMID 15231747, 16713569]; MYL6 [HPRD, HuRI, IntAct, SPIKE; PMID 16189514, 31515488, 32296183, 17145710]; NIF3L1 [HPRD, SPIKE; PMID 16189514, 17145710]; NUDT21 [DIP, HINT, HPRD, HuRI, IntAct; PMID 20479262, 18767156, 21295486, 16189514, 25416956, 32296183]; PSMF1 [HPRD, SPIKE; PMID 16189514, 16713569]; RBM48 [HPRD, Lit-BM-17; PMID 16169070, 21900206]; RNPS1 [HINT, SPIKE; PMID 17353931, 26496610, 17145710]; RPLP1 [HPRD, Lit-BM-17, SPIKE; PMID 16169070, 21900206, 16713569]; SNRNP70 [BioGRID, HPRD, SPIKE; PMID 14561889, 16713569]; TRIM27 [HuRI, IntAct; PMID 25416956, 32296183]; WWOX [DOMINO, SPIKE; PMID 16055720]; ZBTB48 [HINT, Lit-BM-17; PMID 26496610, 21900206]

Intercellular roles and location: intracellular